Data on one enzyme class from the literature (BRENDA)
Reaction: hydroxyatrazine + H2O = N-isopropylammelide + ethylamine

Boundy-Mills, K.L.; de Souza, M.L.; Mandelbaum, R.T.; Wackett, L.P.; Sadowsky, M.J. The atzB gene of Pseudomonas sp. strain ADP encodes the second enzyme of a novel atrazine degradation pathway (1997), Appl. Environ. Microbiol., 63, 916-923.
Organisms: Pseudomonas sp.
Natural substrates and products: 4-(ethylamino)-2-hydroxy-6-(isopropylamino)-1,3,5-triazine + H2O -> ? (i.e. hydroxyatrazine)
Substrates and products: 4-(ethylamino)-2-hydroxy-6-(isopropylamino)-1,3,5-triazine + H2O -> N-isopropylammelide + ethylamine (i.e. hydroxyatrazine)
Application: agriculture (degradation of atrazine to non-phytotoxic metabolites)

Topp, E.; Zhu, H.; Nour, S.M.; Houhot, S.; Lewis, M.; Cuppels, D. Characterization of an atrazine-degrading Pseudaminobacter sp. isolated from canadian and french agricultural soils (2000), Appl. Environ. Microbiol., 66, 2773-2787.
Organisms: Aminobacter ciceronei
Natural substrates and products: 4-(ethylamino)-2-hydroxy-6-(isopropylamino)-1,3,5-triazine + H2O -> ? (i.e. hydroxyatrazine)
Substrates and products: 4,6-bis-isopropylamine-1H-triazin-2-one + H2O -> ?; 4,6-bisethylamino-1H-[1,3,5]triazine-2-one + H2O -> ?; 4-(ethylamino)-2-hydroxy-6-(isopropylamino)-1,3,5-triazine + H2O -> N-isopropylammelide + ethylamine (i.e. hydroxyatrazine); 4-amino-6-ethylamino-[1,3,5]triazine-2-ol + H2O -> 6-amino-[1,3,5]triazine-2,4-diol + ethylamine; 4-amino-6-isopropylamino-[1,3,5]triazine-2-ol + H2O -> 6-amino-[1,3,5]triazine-2,4-diol + isopropylamine

De Souza, M.L.; Seffernick, J.; Martinez, B.; Sadowsky, M.J.; Wackett, L.P. The atrazine catabolism genes atzABC are widespread and highly conserved (1998), J. Bacteriol., 180, 1951-1954.
Organisms: Pseudomonas sp.

Seffernick, J.L.; Shapir, N.; Schoeb, M.; Johnson, G.; Sadowsky, M.J.; Wackett, L.P. Enzymatic degradation of chlorodiamino-s-triazine (2002), Appl. Environ. Microbiol., 68, 4672-4675.
Organisms: Escherichia coli
Substrates and products: 2-chloro-4-amino-6-hydroxy-s-triazine + H2O -> 4-amino-2,6-dihydroxy-s-triazine + HCl (product: ammelide is the sole reaction product)

Topp, E. A comparison of three atrazine-degrading bacteria for soil bioremediation (2001), Biol. Fertil. Soils, 33, 529-534.
Organisms: Nocardioides sp., Pseudaminobacter sp., Pseudomonas sp.
Application: degradation (strain ADP, use of atrazine as sole nitrogen source, but not as sole carbon source. Comparison of degradation products with those from Pseudoaminobacter sp. and Nocardiodes sp.) [Pseudomonas sp.]; degradation (use of atrazine as sole nitrogen source and as sole carbon source. Comparison of degradation products with those from Pseudomonas sp. and Nocardiodes sp.) [Pseudaminobacter sp.]; degradation (use of atrazine as sole nitrogen source and as sole carbon source. End product of atrazine metabolism is N-ethylammelide. Comparison of degradation products with those from Pseudomonas sp. and Nocardiodes sp.) [Nocardioides sp.]

Seffernick, J.L.; Aleem, A.; Osborne, J.P.; Johnson, G.; Sadowsky, M.J.; Wackett, L.P. Hydroxyatrazine N-ethylaminohydrolase (AtzB): an amidohydrolase superfamily enzyme catalyzing deamination and dechlorination (2007), J. Bacteriol., 189, 6989-6997.
Organisms: Pseudomonas sp.
Substrates and products: 2,4-di(N-isobutylamino)-6-hydroxy-1,3,5-triazine + H2O -> ?; 2,4-di(N-sec-butylamino)-6-hydroxy-1,3,5-triazine + H2O -> ?; 2,4-di(N-tert-butylamino)-6-hydroxy-1,3,5-triazine + H2O -> ?; 2,4-diamino-6-hydroxy-1,3,5-triazine + H2O -> ?; 2,4-dichloro-6-amino-1,3,5-triazine + H2O -> ?; 2,4-diethylamino-6-hydroxy-1,3,5-triazine + H2O -> ?; 2,4-diisopropylamino-6-hydroxy-1,3,5-triazine + H2O -> ?; 2,4-dimethylamino-6-hydroxy-1,3,5-triazine + H2O -> ?; 2-(N-ethyl-N-methylamino)-4-ethylamino-6-hydroxy-1,3,5-triazine + H2O -> ?; 2-(N-ethylamino)-4-hydroxy-6-(N-hydroxyethylamino)-1,3,5-triazine + H2O -> ?; 2-(N-ethylamino)-4-hydroxy-6-(N-isopropylamino)-1,3,5-triazine + H2O -> ?; 2-amino-4-(N-ethylamino)-6-(N-isopropylamino)-1,3,5-triazine + H2O -> ?; 2-amino-4-chloro-6-hydroxy-1,3,5-triazine + H2O -> ?; 2-amino-4-hydroxy-6-(N-hydroxyethylamino)-1,3,5-triazine + H2O -> ?; 2-amino-4-hydroxy-6-(N-isopropylamino)-1,3,5-triazine + H2O -> ?; 2-amino-6-(N-ethylamino)-4-hydroxy-1,3,5-triazine + H2O -> ?; 2-azido-4-(N-ethylamino)-6-(N-isopropylamino)-1,3,5-triazine + H2O -> ?; 2-chloro-4-(N-ethylamino)-6-hydroxy-1,3,5-triazine + H2O -> ?; 2-chloro-4-amino-6-hydroxy-1,3,5-triazine + H2O -> ?; 2-chloro-4-hydroxy-6-(N-isopropylamino)-1,3,5-triazine + H2O -> ?; 2-cyano-4-(N-ethylamino)-6-(N-isopropylamino)-1,3,5-triazine + H2O -> ?; 2-fluoro-4-(N-ethylamino)-6-(N-isopropylamino)-1,3,5-triazine + H2O -> ?; 2-hydroxy-4,6-di(N-hydroxyethylamino)-1,3,5-triazine + H2O -> ?; 2-hydroxy-4-(N-ethylamino)-6-(N-isopropylamino)-1,3,5-triazine + H2O -> ?; 2-hydroxy-4-(N-isopropylamino)-6-(N-(3-methoxypropyl)amino)-1,3,5-triazine + H2O -> ?; 2-isopropylamino-4-ethylamino-1,3,5-triazine + H2O -> ?; 2-mercapto-4-isopropylamino-6-ethylamino-1,3,5-triazine + H2O -> ?; 4-(N-ethylamino)-6-hydroxy-2-(N-methylamino)-1,3,5-triazine + H2O -> ?; 6-hydroxy-4-(N-isopropylamino)-2-(N-methylamino)-1,3,5-triazine + H2O -> ?; the enzyme performs deamination and dechlorination, substrate specificity, overview
Inhibitors (-): 1,10-phenanthroline (72% inhibition, not due to metal removal); 8-Hydroxyquinoline-5-sulfonic acid; Chelex-100 resin; dipicolinic acid
Specific activity: 1.05 µmol/min/mg (purified recombinant enzyme)
Subunits: dimer (2 * 52000, recombinant AtzB, SDS-PAGE)
Molecular weight: 52000 Da (2 * 52000, recombinant AtzB, SDS-PAGE); 105000 Da (recombinant AtzB, gel filtration)
pH optimum: 6.5-7.5
pH range: 6-10
Temperature optimum: 23 °C (assay at)
pI: 5 (isoelectric focusing, recombinant AtzB); 5.7 (sequence calculation)
Cloning: gene atzB, expression in Escherichia coli strain DH5alpha
Purification: recombinant enzyme 6.6fold from Escherichia coli strain DH5alpha to homogeneity by ammonium sulfate fractionation, hydroxyapatite chromatography, and gel filtration

Govantes, F.; Garcia-Gonzalez, V.; Porrua, O.; Platero, A.I.; Jimenez-Fernandez, A.; Santero, E. Regulation of the atrazine-degradative genes in Pseudomonas sp. strain ADP (2010), FEMS Microbiol. Lett., 310, 1-8.
Organisms: Pseudomonas sp.
Natural substrates and products: 4-(ethylamino)-6-(propan-2-ylamino)-1,3,5-triazin-2-ol + H2O => 6-(propan-2-ylamino)-1,3,5-triazine-2,4-diol + ethanamine; hydroxyatrazine + H2O => N-isopropyl ammelide + ethanamine

Govantes, F.; Porrua, O.; Garcํa-Gonzalez, V.; Santero, E. Atrazine biodegradation in the lab and in the field: Enzymatic activities and gene regulation (2009), Microb. Biotechnol., 2, 178-185.
Organisms: Agrobacterium tumefaciens, Agrobacterium tumefaciens J14a, Alcaligenes sp., Alcaligenes sp. SG1, Clavibacter michiganese, Clavibacter michiganese ATZ1, Cupriavidus basilensis, Cupriavidus basilensis M91-3, Enterobacter cloacae, Enterobacter cloacae 99, Pseudoaminobacter sp., Pseudomonas sp., Pseudomonas sp. CN1
Natural substrates and products: hydroxyatrazine + H2O => N-isopropyl ammelide + ethanamine [Enterobacter cloacae, Pseudomonas sp., Alcaligenes sp., Agrobacterium tumefaciens, Cupriavidus basilensis, Clavibacter michiganese, Pseudoaminobacter sp., Agrobacterium tumefaciens J14a, Alcaligenes sp. SG1, Pseudomonas sp. CN1, Cupriavidus basilensis M91-3, Enterobacter cloacae 99, Clavibacter michiganese ATZ1]

Fernandez, L.; Valverde, C.; Gomez, M. Isolation and characterization of atrazine-degrading Arthrobacter sp. strains from Argentine agricultural soils (2013), Ann. Microbiol., 63, 207-214.
Organisms: Arthrobacter sp.
Natural substrates and products: the isolated strain is capable of degrading atrazine. Displacement of the three substituents on the s-triazine ring is mediated by three enzymatic steps encoded by the genes atzA, atzB, and atzC. AtzB catalyzes hydroxyatrazine deamidation, yielding N-isopropylammelide
Function: physiological function (the enzyme is involved in degradation of the herbicide atrazine)
Cloning: gene atzB, cloned from soil isolated strain, DNA and amino acid sequence determination and analysis, sequence comparison

Rehan, M.; Kluge, M.; Fraenzle, S.; Kellner, H.; Ullrich, R.; Hofrichter, M. Degradation of atrazine by Frankia alni ACN14a: gene regulation, dealkylation, and dechlorination (2014), Appl. Microbiol. Biotechnol., 98, 6125-6135.
Organisms: Frankia alni, Frankia alni ACN14a, Frankia sp., Frankia sp. EuI1c
Substrates and products: hydroxyatrazine + H2O -> N-isopropylammelide + ethylamine [Frankia alni, Frankia sp., Frankia sp. EuI1c, Frankia alni ACN14a]
Expression: up-regulated (exposure to atrazine results in up to 16fold increase in expression) [Frankia alni]

Nousiainen, A.O.; Bjoerkloef, K.; Sagarkar, S.; Nielsen, J.L.; Kapley, A.; Jorgensen, K.S. Bioremediation strategies for removal of residual atrazine in the boreal groundwater zone (2015), Appl. Microbiol. Biotechnol., 99, 10249-10259.
Organisms: Paenarthrobacter aurescens, Paenarthrobacter aurescens TC1, Pseudomonas citronellolis, Pseudomonas citronellolis DSM 11735
Application: degradation (mineralization of low concentrations of atrazine in the groundwater zone at low temperatures is possible by bioremediation treatments. In combined biostimulation treatment using citrate or molasses and augmentation with Pseudomonas citronellolis ADP or Arthrobacter aurescens strain TC1, up to 76% of atrazine is mineralized at 30°C, and the atrazine degradation gene numbers increase up to 10 million copies/g soil) [Pseudomonas citronellolis]; degradation (mineralization of low concentrations of atrazine in the groundwater zone at low temperatures is possible by bioremediation treatments. In combined biostimulation treatment using citrate or molasses and augmentation with Pseudomonas citronellolis ADP or Arthrobacter aurescens strain TC1, up to 76%of atrazine is mineralized at 30°C, and the atrazine degradation gene numbers increase up to 10 million copies/g soil) [Paenarthrobacter aurescens]

Wang, J.; Zhu, L.; Wang, Q.; Wang, J.; Xie, H. Isolation and characterization of atrazine mineralizing Bacillus subtilis strain HB-6 (2014), PLoS ONE, 9, e107270.
Organisms: Bacillus subtilis, Bacillus subtilis HB-6
Function: physiological function (strain HB-6 is capable of utilizing atrazine and cyanuric acid as a sole nitrogen source for growth and even cleaves the s-triazine ring and mineralizes atrazine. In the growth medium, the amount of atrazine decreases rapidly, and hydroxyatrazine is observed to accumulate transiently and then undergo gradual degradation accompanied by the accumulation of cyanuric acid) [Bacillus subtilis]
Application: degradation (strain HB-6 is capable of utilizing atrazine and cyanuric acid as a sole nitrogen source for growth and even cleaves the s-triazine ring and mineralizes atrazine. The strain demonstrate a very high efficiency of atrazine biodegradation with a broad optimum pH and temperature ranges and can be enhanced by cooperating with other bacteria) [Bacillus subtilis]

Enzyme: EC 3.5.4.43: hydroxydechloroatrazine ethylaminohydrolase.
Class: Hydrolases > Acting on carbon-nitrogen bonds, other than peptide bonds > In cyclic amidines
Synonyms: adenosine aminohydrolase 3, AtzB, FRAAL1473, FraEuI1c_5875, HAEA, hydroxyatrazine ethylaminohydrolase, Hydroxyatrazine hydrolase, hydroxyatrazine N-ethylaminohydrolase, More
BRENDA pathways: degradation of aromatic, nitrogen containing compounds
KEGG pathways: Microbial metabolism in diverse environments
MetaCyc pathways: atrazine degradation I (aerobic)
Topp 2001, Protein: use of atrazine as sole nitrogen source and as sole carbon source. Comparison of degradation products with those from Pseudomonas sp. and Pseudoaminobacter sp. [Nocardioides sp.]; use of atrazine as sole nitrogen source and as sole carbon source. Comparison of degradation products with those from Pseudomonas sp. and Nocardiodes sp. [Pseudaminobacter sp.]; use of atrazine as sole nitrogen source, but not as sole carbon source. Comparison of degradation products with those from Pseudoaminobacter sp. and Nocardiodes sp. [Pseudomonas sp.]
Seffernick 2007, Protein: gene atzB
Seffernick 2007, Names used: AtzB; hydroxyatrazine N-ethylaminohydrolase; the enzyme belongs to the amidohydrolase superfamily
Govantes 2010, Names used: AtzB
Govantes 2009, Names used: AtzB [Enterobacter cloacae, Pseudomonas sp., Alcaligenes sp., Agrobacterium tumefaciens, Cupriavidus basilensis, Clavibacter michiganese, Pseudoaminobacter sp.]; HAEA [Enterobacter cloacae, Pseudomonas sp., Alcaligenes sp., Agrobacterium tumefaciens, Cupriavidus basilensis, Clavibacter michiganese, Pseudoaminobacter sp.]; hydroxyatrazine ethylaminohydrolase [Enterobacter cloacae, Pseudomonas sp., Alcaligenes sp., Agrobacterium tumefaciens, Cupriavidus basilensis, Clavibacter michiganese, Pseudoaminobacter sp.]
Fernandez 2013, Protein: isolated from Manfredi soil in Argentina used to grow corn and are treated with atrazine for weed control during 3 years, gene atzB
Fernandez 2013, Names used: AtzB
Rehan 2014, Protein: FRAAL1473 (Q0RQP4) [Frankia alni, Frankia alni ACN14a]; FraEuI1c_5875 (E3IYB4) [Frankia sp., Frankia sp. EuI1c]
Rehan 2014, Names used: adenosine aminohydrolase 3 [Frankia alni, Frankia sp.]; AtzB [Frankia alni, Frankia sp.]; FRAAL1473 [Frankia alni]; FraEuI1c_5875 [Frankia sp.]
Nousiainen 2015, Protein: atzB (A1RCX5) [Paenarthrobacter aurescens, Paenarthrobacter aurescens TC1]
Nousiainen 2015, Names used: AtzB [Pseudomonas citronellolis, Paenarthrobacter aurescens]